GYG1 (Homo sapiens): relations recorded in Recon X
The pairs below are inferred automatically from reactions and complexes. Any citations are for those, not for the pair itself.

GYG1 catalyses a step that follows the step catalysed by DHCR24 [PMID 7050120, 8602861, 9857012, 15238248]; GALE [PMID 8325847, 8602861, 9857012, 9973283, 10801319, 11117433 and 10 more]; GYG2 [PMID 8602861, 9857012, 15238248]; GYS1 [PMID 8602861, 9857012, 15238248]; GYS2 [PMID 8602861, 9857012, 15238248]; PYGB [PMID 3346228, 8602861, 9857012, 15238248]; PYGL [PMID 3346228, 8602861, 9857012, 15238248]; PYGM [PMID 3346228, 8602861, 9857012, 15238248]; SLC35A3 [PMID 1730575, 3093474, 8602861, 9857012, 10393322, 15082721 and 3 more]; SLC35B4 [PMID 1730575, 3093474, 8602861, 9857012, 10393322, 15082721 and 3 more]; SLC35D2 [PMID 1730575, 3093474, 8325847, 8602861, 9857012, 10393322 and 4 more]; UGP2 [PMID 5348606, 5427280, 8325847, 8602861, 8631325, 9119383 and 10 more].
GYG1 catalyses a step that precedes the step catalysed by CMPK1 [PMID 8602861, 9857012, 10462544, 11912132, 15238248]; GYG2 [PMID 8602861, 9857012, 15238248]; GYS1 [PMID 8602861, 9857012, 15238248]; GYS2 [PMID 8602861, 9857012, 15238248]; HACD1 [PMID 8602861, 8661012, 9857012, 10395894, 10721716, 15238248 and 1 more]; HACD2 [PMID 8602861, 8661012, 9857012, 10395894, 10721716, 15238248 and 1 more]; NME1 [PMID 8602861, 9857012, 15238248]; NME2 [PMID 8602861, 9857012, 15238248]; NME3 [PMID 8602861, 9857012, 15238248]; NME6 [PMID 8602861, 9857012, 15238248]; RRM1 [PMID 8602861, 9857012, 14729598, 15238248]; RRM2 [PMID 8602861, 9857012, 14729598, 15238248]; SI [PMID 8602861, 9857012, 11945275, 15238248].
GYG1 controls consumption of UDP-D-glucose(2-) [PMID 8602861, 9857012, 15238248].
GYG1 controls production of UDP(3-) [PMID 8325847, 8602861, 9857012, 15238248].
GYG1 is in a complex with GYS1; GYS2.